Text mining of the figure suggests these Homo sapiens genes: MAG, LINGO1, RHOA, C3

Caption: A schematic diagram of the protein components involved in the myelin protein-derived inhibition of neurite growth. The oligodendrocyte derived proteins released from the cell membrane following injury include MAG, Nogo-A (Nogo-66), Oligodendrocyte myelin glycoprotein (OMgp) and Amino-Nogo. The multicomponent cell surface receptor complexes that are localized to the neuronal cell membrane include the Nogo Receptor 1 (NgR1), Lingo-1, p75NTR, and TROY, all of which signal to change the activation of Rho (active Rho is indicated by RhoA-GTP). The PirB receptor also binds the myelin-derived inhibitory molecules but its absolute signaling pathway remains unclear. The C3 transferase enzyme, isolated from Clostridial species, is known to block these Rho activation pathways and to allow for neurite outgrowth in the face of myelin-derived protein inhibition. (Adapted by permission from Macmillan Publishers Ltd: J. Cereb. Blood Flow Metab.; Chaudhry and Filbin; 27(6):1096–107, Copyright 2007).
Paper: MAG, myelin and overcoming growth inhibition in the CNS. Lisa McKerracher, et al. Front Mol Neurosci. 2015;8:51. PMC4561339, F1
Pathway figure: Schematic diagram of the protein components involved in the myelin protein-derived inhibition of neurite growth
